O-acetyl-15alpha-stemmadenine (cpd38253) in ModelSEED biochemistry

formula C23H29N2O4, charge 1; SMILES C/C=C1/C[NH+]2CCc3c([nH]c4ccccc34)[C@@](COC(C)=O)(C(=O)OC)[C@H]1CC2; InChIKey ZNCUMLJVNWXVLT-ISNKGDJGSA-O

Synonyms: O-acetylstemmadenine; stemmadenine acetate

MetaCyc CPD-21548; ChEBI 142673

Formed in:
- Acetyl-CoA + H+ + Stemmadenine <=> CoA + O-acetyl-15alpha-stemmadenine (rxn54498)
Consumed in:
- O2 + O-acetyl-15alpha-stemmadenine <=> H2O2 + precondylocarpine acetate (rxn54499)